Curated chemical-gene interactions, Comparative Toxicogenomics Database
Organism: Rattus norvegicus

Interactions in context:
- [the compound co-treated with mevastatin] results in increased expression of and results in increased activity of AACS protein (PMID 3082367)
- the compound results in increased expression of and results in increased activity of AACS protein (PMID 3082367)
- [the compound co-treated with Lovastatin] results in increased expression of FDPS mRNA (PMID 3670308)
- Mevalonic Acid inhibits the reaction [[the compound co-treated with Lovastatin] results in increased expression of FDPS mRNA] (PMID 3670308)

Compound: Cholestyramine Resin (MeSH D002792)
